Caption: SHH signaling pathway. Hh receptor PTC inhibits SMO signaling via an unknown mechanism, in the absence of the Hh ligands, and Gli molecules, processed into repressor forms, turn off the Hh-signaling pathway (a). PTC is unable to inhibit SMO in the presence of Hh. Gli molecules, processed to active forms (GliA), activate Hh target genes (b). Abbreviations: Gli glioma-associated oncogene, Gli1 glioma-associated oncogene 1, GliA glioma-associated oncogene activator, GliR glioma-associated oncogene repressor, Hh hedgehog, SMO smoothened, PTC patched, PTCH1 protein patched homolog 1
Paper: Multidisciplinary approach to Gorlin-Goltz syndrome: from diagnosis to surgical treatment of jawbones. Francesco Spadari, et al. Maxillofac Plast Reconstr Surg. 2022 Dec;44(1):25. PMC9288940, F1
Pathway figure: Multidisciplinary approach to Gorlin-Goltz syndrome: from diagnosis to surgical treatment of jawbones
